Organism: Homo sapiens

Complexes listed under this subunit:
1. [this subunit] x2 [PDB; PDB:1snu, PDB:4qd6, PDB:4ppb, PDB:3v5j, PDB:3qgy, PDB:1sm2, PDB:4ppc, PDB:3miy]

Subunit: ITK